putidaredoxin---NAD+ reductase
EC 1.18.1.5
Class: Oxidoreductases > Acting on iron-sulfur proteins as donors > With NAD+ or NADP+ as acceptor
Systematic name: putidaredoxin:NAD+ oxidoreductase
Also called: putidaredoxin reductase; camA (gene name)

Reaction
reduced putidaredoxin + NAD+ = oxidized putidaredoxin + NADH + H+

Reactions in KEGG
Reduced putidaredoxin + NAD+ <=> Oxidized putidaredoxin + NADH + H+ (R10048)

Substrates
reduced putidaredoxin; NAD+

Products
oxidized putidaredoxin; NADH; H+

Comment
Requires FAD. The enzyme from Pseudomonas putida reduces putidaredoxin. It contains a [2Fe-2S] cluster. Involved in the camphor monooxygenase system (see EC 1.14.15.1, camphor 5-monooxygenase).

Orthologs
putidaredoxin---NAD+ reductase (camA, K21570)

History
EC 1.18.1.5 created 2012

References
Roome PW Jr et al. Purification and properties of putidaredoxin reductase. J Biol Chem 258:2593-8 (1983) PMID:6401738
Koga H et al. Cloning and nucleotide sequences of NADH-putidaredoxin reductase gene (camA) and  putidaredoxin gene (camB) involved in cytochrome P-450cam hydroxylase of Pseudomonas putida. J Biochem 106:831-6 (1989) PMID:2613690
Peterson JA et al. Putidaredoxin reductase and putidaredoxin. Cloning, sequence determination, and heterologous expression of the proteins. J Biol Chem 265:6066-73 (1990) PMID:2180940
Sevrioukova IF and Poulos TL. Putidaredoxin reductase, a new function for an old protein. J Biol Chem 277:25831-9 (2002) PMID:12011076
Sevrioukova IF et al. Crystal structure of putidaredoxin, the [2Fe-2S] component of the P450cam monooxygenase system from Pseudomonas putida. J Mol Biol 333:377-92 (2003) PMID:14529624
Sevrioukova IF et al. Crystal structure of putidaredoxin reductase from Pseudomonas putida, the final structural component of the cytochrome P450cam monooxygenase. J Mol Biol 336:889-902 (2004) PMID:15095867
Smith N et al. Structure of C73G putidaredoxin from Pseudomonas putida. Acta Crystallogr D Biol Crystallogr 60:816-22 (2004) PMID:15103126
